Regulon: Crp regulon
Organism: Shewanella frigidimarina NCIMB 400
Source: RegPrecise 3
Regulator type: Transcription factor
Regulation mode: repressor (activator)
Size: 233 genes in 120 operons
Method: comparative genomics reconstruction; positions are relative to the first gene's start codon
Biological process: Carbon catabolism
Effector: Cyclic 3',5'-AMP
Regulator family: CRP
Regulator locus tag: Sfri_3292
Regulog: Crp - Shewanellaceae

Regulated operons:
Operon fadI-fadJ
  Site: AAGTTAGAATCAGATCACACTT at -104 (score 3.9)
  fadI (Sfri_2677): 3-ketoacyl-CoA thiolase (EC 2.3.1.16)
  fadJ (Sfri_2676): Enoyl-CoA hydratase (EC 4.2.1.17) / Delta(3)-cis-delta(2)-trans-enoyl-CoA isomerase (EC 5.3.3.8) / 3-hydroxyacyl-CoA dehydrogenase (EC 1.1.1.35) / 3-hydroxybutyryl-CoA epimerase (EC 5.1.2.3)
Operon prlC
  Site: AATTGGGATCTTAGTCACTCTA at -226 (score 4)
  prlC (Sfri_3874): Oligopeptidase A (EC 3.4.24.70)
Operon icd
  Site: TAATGTGATAATACTCACTATT at -148 (score 4.7)
  icd (Sfri_2779): Isocitrate dehydrogenase [NAD] (EC 1.1.1.41)
Operon yniC
  Site: AAGTATGAATCAGCTCACACTA at -288 (score 4.3)
  yniC (Sfri_3772): 2-deoxyglucose-6-phosphate hydrolase YniC
Operon Sfri_3316
  Sites: ATAAGTGATCTAGTACTCACTT at -160 (score 4.3); AAACATGATCTGGTTCAAATCA at -99 (score 4.2)
  Sfri_3316: hypothetical protein
Operon SO0439
  Site: TTTTATGATTTAGATCACAAAA at -135 (score 5.2)
  SO0439 (Sfri_0491): hypothetical protein
Operon SO3588
  Site: TTTTGAGACTTATCACACCAAT at -313 (score 3.8)
  SO3588 (Sfri_3630): gpr1/fun34/yaaH family protein
Operon SO1482
  Site: TTTTTTGCCACATATAACAAAA at -90 (score 4)
  SO1482 (Sfri_2440): tonB-dependent receptor, putative
Operon bfd
  Sites: TAATCTGATCCGGCTAACACCT at -275 (score 3.9); AATATTAACCGCTTTCACAAAT at -253 (score 3.8)
  bfd (Sfri_3324): bacterioferritin-associated ferredoxin
Operon cadC-SO0941
  Sites: AAATGTGATTCAAAGCAGATAA at -334 (score 4.6); TTTCATGATGTAAGTCTCATTA at -234 (score 4.3); TGACGTGATATCGCTCACAAAT at -156 (score 5)
  cadC (Sfri_3632): transcriptional regulator-related protein
  SO0941 (Sfri_3631): hypothetical protein
Operon SO0296
  Site: AAGTGTAATGAAATCCACAATA at -7 (score 4.1)
  SO0296 (Sfri_0385): integral membrane domain protein
Operon napA-napB
  Sites: AAATGAGATTTACATCACGCTG at -166 (score 4.2); AAATGTGACCTTGCACAACTAT at -142 (score 4.3)
  napA (Sfri_0553): periplasmic nitrate reductase precursor (EC 1.7.99.4)
  napB (Sfri_0552): nitrate reductase cytochrome c550-type subunit
Operon Sputcn32_0777
  Site: TTTTGTGAGCTAATTGGCAATT at -129 (score 4.2)
  Sputcn32_0777 (Sfri_0507): hypothetical protein
Operon petA-petB-petC-sspA-sspB
  Site: CACTATGATCTGGTTCTAATTT at -129 (score 3.8)
  petA (Sfri_3307): ubiquinol-cytochrome C reductase iron-sulfur subunit (EC 1.10.2.2)
  petB (Sfri_3306): ubiquinol--cytochrome c reductase, cytochrome B subunit (EC 1.10.2.2)
  petC (Sfri_3305): ubiquinol cytochrome C oxidoreductase, cytochrome C1 subunit
  sspA (Sfri_3304): stringent starvation protein A
  sspB (Sfri_3303): stringent starvation protein B
Operon icd
  Site: AATTGTGATCTGTACCTAATTT at -242 (score 4.6)
  icd (Sfri_2257): isocitrate dehydrogenase [NADP] (EC 1.1.1.42); monomeric isocitrate dehydrogenase [NADP] (EC 1.1.1.42)
Operon SO0075
  Site: AAACGTGACCGTAAGCTCAAAA at -107 (score 4)
  SO0075 (Sfri_3973): long-chain-fatty-acid--CoA ligase (EC 6.2.1.3)
Operon tsx
  Site: AGTCGCGACATTGTTCACAAAA at -146 (score 4.2)
  tsx (Sfri_1001): nucleoside-specific channel-forming protein, Tsx
Operon Sfri_2271-Sfri_2272-Sfri_2273-Sfri_2274
  Site: TTTTATGACTTAGGTCAACTTA at -125 (score 4.1)
  Sfri_2271: permease of the major facilitator superfamily
  Sfri_2272: hypothetical protein
  Sfri_2273: nitrogen regulatory protein P-II
  Sfri_2274: hypothetical protein
Operon Sputcn32_3857-Sputcn32_3858-Sputcn32_3859-Sputcn32_3860-Sputcn32_3861-Sputcn32_3862
  Site: ATAAGTGCTATTAGTCACAAAT at -184 (score 4.3)
  Sputcn32_3857 (Sfri_0225): hypothetical protein
  Sputcn32_3858 (Sfri_0224): cytochrome O ubiquinol oxidase subunit II (EC 1.10.3.-)
  Sputcn32_3859 (Sfri_0223): cytochrome O ubiquinol oxidase subunit I (EC 1.10.3.-)
  Sputcn32_3860 (Sfri_0222): cytochrome O ubiquinol oxidase subunit III (EC 1.10.3.-)
  Sputcn32_3861 (Sfri_0221): cytochrome O ubiquinol oxidase subunit IV (EC 1.10.3.-)
  Sputcn32_3862 (Sfri_0220): heme O synthase, protoheme IX farnesyltransferase (EC 2.5.1.-) COX10-CtaB
Operon SO4118-mshH-mshI
  Site: TATTGTTATTTAGACAAAATAA at -303 (score 4.1)
  SO4118 (Sfri_3757): NADP-dependent malic enzyme (EC 1.1.1.40)
  mshH (Sfri_3756): MSHA biogenesis protein MshH, GGDEF:EAL domain protein
  mshI (Sfri_3755): MSHA biogenesis protein MshI
Operon Sfri_0052-SO4505-SO4506-SO4507-SO4508-SO4509-fdhB-1-SO4511
  Site: TTTCGGGATCTAGTTCAAAGTT at -125 (score 4.2)
  Sfri_0052: hypothetical protein
  SO4505 (Sfri_0053): hypothetical protein probably related to Formate dehydrogenase function
  SO4506 (Sfri_0054): iron-sulfur cluster-binding protein
  SO4507 (Sfri_0055): putative formate dehydrogenase-specific chaperone
  SO4508 (Sfri_0056): formate dehydrogenase subunit or accessory protein
  SO4509 (Sfri_0057): formate dehydrogenase-O, major subunit (EC 1.2.1.2)
  fdhB-1 (Sfri_0058): formate dehydrogenase-O, iron-sulfur subunit (EC 1.2.1.2); putative formate dehydrogenase iron-sulfur subunit (EC 1.2.1.2)
  SO4511 (Sfri_0059): formate dehydrogenase -O, gamma subunit (EC 1.2.1.2)
Operon sfcA
  Site: TAATGTGATTTTACTCACTTAA at -122 (score 5)
  sfcA (Sfri_0833): NAD-dependent malic enzyme (EC 1.1.1.38)
Operon fadD-2
  Site: TTTGGTGACATAGATCACATAT at -256 (score 5)
  fadD-2 (Sfri_3097): long-chain-fatty-acid--CoA ligase (EC 6.2.1.3)
Operon SO3553
  Site: TAATGTGATGATAATTATATTA at -116 (score 4.5)
  SO3553 (Sfri_3674): putative sulfate permease
Operon cobA-cysD-cysN-Shew_1424-cysC
  Sites: ATATTTGAACATGGTCAAATAT at -37 (score 4.2); AAATGTGATGGAGTTAGTATCT at -7 (score 4.1)
  cobA (Sfri_3188): uroporphyrinogen-III methyltransferase (EC 2.1.1.107)
  cysD (Sfri_3187): sulfate adenylyltransferase subunit 2 (EC 2.7.7.4)
  cysN (Sfri_3186): sulfate adenylyltransferase subunit 1 (EC 2.7.7.4)
  Shew_1424 (Sfri_3185): sulfate permease, Trk-type
  cysC (Sfri_3184): adenylylsulfate kinase (EC 2.7.1.25)
Operon SO3774
  Sites: TTCAGTGAACAAAATCAAACAA at -172 (score 3.8); TTGAGTGTCCAAGTTCACATTT at -131 (score 4.1)
  SO3774 (Sfri_0568): proline dehydrogenase (EC 1.5.99.8) (Proline oxidase) / delta-1-pyrroline-5-carboxylate dehydrogenase (EC 1.5.1.12)
Operon SO3553
  Site: TAATGTGATGATAATTATATTA at -116 (score 4.5)
  SO3553 (Sfri_3674): putative sulfate permease
Operon SO3681
  Site: TGATTTGATTTTGATCACTAAG at -133 (score 4.1)
  SO3681 (Sfri_0938): universal stress protein family
Operon gloA
  Site: AAATGTGAACTAAAGCAAAATT at -101 (score 4.6)
  gloA (Sfri_2179): lactoylglutathione lyase (EC 4.4.1.5)
Operon gloA
  Sites: AAACGTTAAATCCATTACATTA at -213 (score 3.8); TTTAATGATGCGATTCAGAGAT at -41 (score 3.7)
  gloA (Sfri_2098): lactoylglutathione lyase (EC 4.4.1.5)
Operon cytcB
  Site: AAATATTAGCCTGATCACATTA at -181 (score 4.3)
  cytcB (Sfri_3945): diheme cytochrome c4
Operon ccmA-ccmB-ccmC-ccmD-ccmE
  Site: TTTTGTGATAACAATCTCAGCT at -213 (score 4.2)
  ccmA (Sfri_0179): ABC transporter involved in cytochrome c biogenesis, ATPase component CcmA
  ccmB (Sfri_0178): ABC transporter involved in cytochrome c biogenesis, CcmB subunit
  ccmC (Sfri_0177): cytochrome c-type biogenesis protein CcmC, putative heme lyase for CcmE
  ccmD (Sfri_0176): cytochrome c-type biogenesis protein CcmD, interacts with CcmCE
  ccmE (Sfri_0175): cytochrome c-type biogenesis protein CcmE, heme chaperone
Operon SO1821
  Sites: AGTCGCGATCTACATCAAATAA at -307 (score 4.4); TTATATGAGATATATCGCCTTT at -140 (score 4.2)
  SO1821 (Sfri_3603): outer membrane porin, putative
Operon ygbA
  Site: TTTTGCGATCCCAACCTCAAAA at -142 (score 4)
  ygbA (Sfri_0404): nitrosative stress induced protein
Operon ilvC
  Site: TATAGTGACTTCAATCACAACG at -85 (score 4.1)
  ilvC (Sfri_0421): Ketol-acid reductoisomerase (EC 1.1.1.86)
Operon scyA
  Sites: CAATTTGATATGGTTCCAAAAT at -233 (score 3.9); AGCTGAGATTGTTATCACAAAA at -133 (score 4.1)
  scyA (Sfri_0180): cytochrome c-type protein
Operon SO2858-SO2857-SO2856-SO2855
  Site: TTTTGTGATGCAGATCTCAATC at -237 (score 4.9)
  SO2858 (Sfri_1546): hypothetical protein
  SO2857 (Sfri_1547): sodium solute symporter family protein
  SO2856 (Sfri_1548): predicted signal-transduction protein containing cAMP-binding and CBS domains
  SO2855 (Sfri_1549): DNA polymerase III epsilon subunit (EC 2.7.7.7)
Operon acnB
  Site: TAGTGTGAGCTGATTCATACTT at -139 (score 4.6)
  acnB (Sfri_3771): aconitate hydratase 2 (EC 4.2.1.3) @ 2-methylisocitrate dehydratase (EC 4.2.1.99)
Operon cydA-cydB
  Site: AAATCTAATGCTGGTCACATAA at -240 (score 4.2)
  cydA (Sfri_1142): cytochrome d ubiquinol oxidase, subunit I, CydA
  cydB (Sfri_1143): cytochrome d ubiquinol oxidase, subunit II, CydB
Operon udp
  Sites: TAACTTGATGTAAATCACGTTA at -244 (score 4.7); ATATGTGATCAAGTTAACCTTA at -92 (score 4.8)
  udp (Sfri_3403): Uridine phosphorylase (EC 2.4.2.3)
Operon narQ-narP
  Site: AAACAGGATGTATCTCACAGTT at -140 (score 3.9)
  narQ (Sfri_0621): Nitrate/nitrite sensor protein (EC 2.7.3.-)
  narP (Sfri_0620): Nitrate/nitrite response regulator protein
Operon SO0543
  Site: ATATTTGATCACAAGCACACTC at -200 (score 4)
  SO0543 (Sfri_3534): hypothetical protein
Operon SO1539
  Site: AATAGTGAGTATTATCACATTA at -313 (score 4.7)
  SO1539 (Sfri_2778): Probable acylaminoacyl-peptidase (EC 3.4.19.1)
Operon cyaA
  Sites: AAATGCTACGATGATCACCATT at -129 (score 3.8); AAATGTGATCTTGATTGGCAAA at -100 (score 3.9)
  cyaA (Sfri_0441): Adenylate cyclase (EC 4.6.1.1)
Operon cydD-cydC
  Sites: TATTGTGTTGCAATTAACAATG at -214 (score 4.2); AAATGTGAATCAGATAACATTT at -104 (score 5)
  cydD (Sfri_3213): Transport ATP-binding protein CydD
  cydC (Sfri_3212): Transport ATP-binding protein CydC
Operon astC-astA-astD-SO0620
  Site: AACTGGTATTTTGATCACATTT at -137 (score 4.1)
  astC (Sfri_3299): Acetylornithine aminotransferase (EC 2.6.1.11) / N-succinyl-L,L-diaminopimelate aminotransferase (EC 2.6.1.17) / Succinylornithine transaminase (EC 2.6.1.81)
  astA (Sfri_3298): Arginine N-succinyltransferase (EC 2.3.1.109)
  astD (Sfri_3297): Succinylglutamic semialdehyde dehydrogenase (EC 1.2.1.71)
  SO0620 (Sfri_3296): FIG008480: hypothetical protein
Operon SO0355-SO0354
  Site: TTGTGTTACCTAGCACACATAT at -51 (score 4.3)
  SO0355 (Sfri_0361): long-chain-fatty-acid--CoA ligase (EC 6.2.1.3)
  SO0354 (Sfri_0360): inner membrane protein YrbG, predicted calcium/sodium:proton antiporter
Operon SO2535
  Site: ATTATTGATCTCATTCACAAGA at -203 (score 3.9)
  SO2535 (Sfri_1870): Predicted glutamine amidotransferase
Operon cytcB
  Site: AAATATTAGCCTGATCACATTA at -181 (score 4.3)
  cytcB (Sfri_3945): Cytochrome c4
Operon hcp-hcr
  Site: GAAGGTGATGTGGCTCATAAAA at -125 (score 4)
  hcp (Sfri_3609): Hydroxylamine reductase (EC 1.7.-.-)
  hcr (Sfri_3608): Flavodoxin reductases (ferredoxin-NADPH reductases) family 1
Operon engB
  Site: TAATGTGATCAGGCTAATATTT at -104 (score 4.7)
  engB (Sfri_3944): GTP-binding protein EngB
Operon Sfri_3875
  Site: TAGAGTGACTAAGATCCCAATT at -148 (score 4)
  Sfri_3875: hypothetical protein
Operon hmgA
  Sites: TTTGTTGATCTTTACCACTAAA at -126 (score 3.5); AATTGTAAGTTAGATCACATAT at -106 (score 5)
  hmgA (Sfri_2326): Homogentisate 1,2-dioxygenase (EC 1.13.11.5)
Operon Sbal_1323-Sbal_1324-Sbal_1325-Sden_0716-Sbal_1327-marR
  Site: TGTTGTGATCTATATCAAGTTA at -111 (score 4.9)
  Sbal_1323 (Sfri_1948): HTH-type transcriptional regulator BetI
  Sbal_1324 (Sfri_1947): betaine aldehyde dehydrogenase (EC 1.2.1.8)
  Sbal_1325 (Sfri_1946): choline dehydrogenase (EC 1.1.99.1)
  Sden_0716 (Sfri_1945): predicted choline transporter BetT-II
  Sbal_1327 (Sfri_1944): conserved hypothetical protein 2001
  marR (Sfri_1943): transcriptional regulator, MarR family
Operon SO2589
  Site: AAGTGTGACTAAGGTTACCATT at -55 (score 4)
  SO2589 (Sfri_1487): isopenicillin N synthase
Operon SO0919-Sfri_0687
  Site: ATAGTTGATTCAGAACACATTA at -146 (score 4.1)
  SO0919 (Sfri_0688): Serine transporter, putative
  Sfri_0687: L-serine dehydratase (EC 4.3.1.17)
Operon hemC-hemD-hemX-hemY
  Site: AATGGTGATCATCGTAGCATTT at -167 (score 4)
  hemC (Sfri_0440): Porphobilinogen deaminase (EC 2.5.1.61)
  hemD (Sfri_0439): Uroporphyrinogen-III synthase (EC 4.2.1.75)
  hemX (Sfri_0438): Homolog of E. coli HemX protein
  hemY (Sfri_0437): HemY domain-containing protein
Operon SO4232-glpK
  Site: AAGTTTGATCATGATCACAATT at -169 (score 4.9)
  SO4232 (Sfri_3816): long-chain fatty acid transport protein
  glpK (Sfri_3815): glycerol kinase (EC 2.7.1.30)
Operon SO0572
  Site: CATTGTGATCAATGTCATATCA at -237 (score 4.2)
  SO0572 (Sfri_3510): enoyl-CoA hydratase (EC 4.2.1.17)
Operon moaA-moaC-moaD-moaE-modA-modB-modC
  Site: TAGCGTGAGTCGAGTCACAAAT at -186 (score 4.5)
  moaA (Sfri_0082): molybdenum cofactor biosynthesis protein MoaA
  moaC (Sfri_0083): molybdenum cofactor biosynthesis protein MoaC
  moaD (Sfri_0084): molybdenum cofactor biosynthesis protein MoaD
  moaE (Sfri_0085): molybdenum cofactor biosynthesis protein MoaE
  modA (Sfri_0086): molybdenum ABC transporter, substrate-binding protein (TC 3.A.1.8.1)
  modB (Sfri_0087): molybdenum transport system permease protein ModB (TC 3.A.1.8.1)
  modC (Sfri_0088): molybdenum transport ATP-binding protein ModC (TC 3.A.1.8.1)
Operon SO4743-deoR-glmS
  Site: ATTTTTGATATATATCACAGTC at -116 (score 4.7)
  SO4743 (Sfri_4042): ferrichrome-iron receptor
  deoR (Sfri_4041): transcriptional regulator of glmS gene, DeoR family
  glmS (Sfri_4040): glucosamine--fructose-6-phosphate aminotransferase [isomerizing] (EC 2.6.1.16)
Operon Sfri_2416
  Sites: AAATGTGATGTTGTTCACATGT at -149 (score 5); ATTCATGAGTTCAGTCACATTA at -4 (score 4.1)
  Sfri_2416: TonB-dependent receptor
Operon fadD1
  Site: TTATGTGATTATGATCGAAAAT at -165 (score 4.7)
  fadD1 (Sfri_1733): Long-chain-fatty-acid--CoA ligase (EC 6.2.1.3)
Operon sodB
  Site: AACAATGATTCACATCACAAAA at -102 (score 4.2)
  sodB (Sfri_1747): superoxide dismutase [Fe] (EC 1.15.1.1)
Operon SO3683-SO3684
  Site: CTTAGTGATCAAAATCAAATCA at -146 (score 3.9)
  SO3683 (Sfri_0937): aldehyde dehydrogenase (EC 1.2.1.3); probable coniferyl aldehyde dehydrogenase (EC 1.2.1.68)
  SO3684 (Sfri_0936): transcriptional regulator, TetR family
Operon purH-purD
  Site: TATTGTGAAATCACACAGAAAA at -195 (score 3.9)
  purH (Sfri_0493): IMP cyclohydrolase (EC 3.5.4.10) / Phosphoribosylaminoimidazolecarboxamide formyltransferase (EC 2.1.2.3)
  purD (Sfri_0492): Phosphoribosylamine--glycine ligase (EC 6.3.4.13)
Operon SO3895
  Site: TATCTTGATGAGTTTAACCAAT at -251 (score 4)
  SO3895 (Sfri_0504): HesA/MoeB/ThiF family protein related to EC-YgdL
Operon SO1326
  Site: TTTTTTGAGTTTGTGCACAACT at -128 (score 3.9)
  SO1326 (Sfri_2950): COG1242: Predicted Fe-S oxidoreductase
Operon fdrC-frdA-frdB
  Sites: TTGTGTGACCCGCTTCTAACTC at -135 (score 3.8); ATAGGTGAACATTATCACGGTT at -103 (score 3.8)
  fdrC (Sfri_0456): fumarate reductase cytochrome b subunit
  frdA (Sfri_0457): succinate dehydrogenase flavoprotein subunit (EC 1.3.99.1)
  frdB (Sfri_0458): succinate dehydrogenase iron-sulfur protein (EC 1.3.99.1)
Operon cdd
  Site: AAATTTTATTTTTATCCAATTT at -44 (score 3.8)
  cdd (Sfri_1637): cytidine deaminase (EC 3.5.4.5)
Operon SO4606-SO4607-coxG-SO4609
  Site: CAAAGTGATCTTGATCAATGTT at -321 (score 3.9)
  SO4606 (Sfri_0258): cytochrome c oxidase polypeptide II (EC 1.9.3.1)
  SO4607 (Sfri_0257): cytochrome c oxidase polypeptide I (EC 1.9.3.1)
  coxG (Sfri_0256): cytochrome oxidase biogenesis protein Cox11-CtaG, copper delivery to Cox1
  SO4609 (Sfri_0255): cytochrome c oxidase polypeptide III (EC 1.9.3.1)
Operon putP
  Site: AAGTGTGAACTAGATCGAACTT at -64 (score 4.5)
  putP (Sfri_2686): proline/sodium symporter PutP (TC 2.A.21.2.1) @ propionate/sodium symporter
Operon SO4131
  Sites: CATAGTGATATTCGTTAAAATT at -287 (score 3.7); CTTTATGCGTTGCATCACACTA at -243 (score 3.7)
  SO4131 (Sfri_3402): nucleoside-binding outer membrane protein
Operon swp_4930
  Site: TATTGTGACATATAGATAATAT at -114 (score 3.9)
  swp_4930 (Sfri_2509): transcriptional regulator, LysR family
Operon sel1
  Sites: AACTTTGATAGAGATCGTATTT at -222 (score 4.1); ATTTGTGATGACGGTCGACTTT at -147 (score 4.3); TTATTTAATCAGCTTCATAAAT at -38 (score 4)
  sel1 (Sfri_3291): Sel1 domain protein repeat-containing protein precursor
Operon hyaA-hyaB-hydC-hyaD-hyaE-hyaF
  Sites: TTTTGTTAACTTGATCAACATC at -174 (score 3.8); TAACTTGATCAACATCATAAAT at -168 (score 4.4)
  hyaA (Sfri_2103): Quinone-reactive Ni/Fe-hydrogenase small chain precursor (EC 1.12.5.1)
  hyaB (Sfri_2104): Quinone-reactive Ni/Fe-hydrogenase large chain (EC 1.12.5.1)
  hydC (Sfri_2105): Ni,Fe-hydrogenase I cytochrome b subunit
  hyaD (Sfri_2106): Hydrogenase maturation protease (EC 3.4.24.-)
  hyaE (Sfri_2107): NiFe hydrogenase assembly chaperone, HyaE
  hyaF (Sfri_2108): NiFe hydrogenase assembly protein, HypF
Operon fumB
  Site: AAATGTGATGTAGCCCAAAAAG at -122 (score 4.6)
  fumB (Sfri_2156): Fumarate hydratase class I, aerobic (EC 4.2.1.2)
Operon ompW
  Sites: TCGCTTGATCAACCTCACAAAA at -232 (score 3.9); TTTTGTGATCCAAATCAACAGC at -170 (score 3.9)
  ompW (Sfri_1334): outer membrane protein W precursor
Operon hmgR
  Site: ATATGTGATCTAACTTACAATT at -135 (score 5.1)
  hmgR (Sfri_2325): Tyrosine degradation transcriptional regulator, LysR family
Operon ccoN-ccoO-ccoQ-ccoP
  Site: TTTTTTGACTTAGCTCAAGTAT at -186 (score 4.4)
  ccoN (Sfri_2010): Cbb3-type cytochrome c oxidase, subunit I, CcoN
  ccoO (Sfri_2011): Cbb3-type cytochrome c oxidase, subunit II, CcoO
  ccoQ (Sfri_2012): Cbb3-type cytochrome c oxidase, subunit IV, CcoQ
  ccoP (Sfri_2013): Cbb3-type cytochrome c oxidase, subunit III, CcoP
Operon phhA-phhB
  Site: AACTGTGAGGGAGTTAACAAAA at -74 (score 4.5)
  phhA (Sfri_1328): Phenylalanine-4-hydroxylase (EC 1.14.16.1)
  phhB (Sfri_1329): Pterin-4-alpha-carbinolamine dehydratase (EC 4.2.1.96)
Operon Spea_1673
  Site: ACTTGTTATCCAGCTCTCACTT at -298 (score 4.1)
  Spea_1673 (Sfri_2472): hypothetical protein
Operon SO3553
  Site: TAATGTGATGATAATTATATTA at -116 (score 4.5)
  SO3553 (Sfri_3674): putative sulfate permease
Operon shew_3181-shew_3182
  Site: ATATGTCATACATTTAACGTAT at -198 (score 4)
  shew_3181 (Sfri_3694): twin-arginine translocation pathway signal precursor
  shew_3182 (Sfri_3693): tetraheme cytochrome c
Operon frdC1-frdA-frdB
  Sites: TTGTGTGACCCGCTTCTAACTC at -135 (score 3.8); ATAGGTGAACATTATCACGGTT at -103 (score 3.8)
  frdC1 (Sfri_0456): Fumarate reductase cytochrome b subunit
  frdA (Sfri_0457): Succinate dehydrogenase flavoprotein subunit (EC 1.3.99.1)
  frdB (Sfri_0458): Succinate dehydrogenase iron-sulfur protein (EC 1.3.99.1)
Operon yfiA-2
  Site: AAGTGTGATGCAGATCACTATT at -77 (score 5)
  yfiA-2 (Sfri_2912): Ribosome hibernation protein YfiA
Operon hemG-SO3719
  Sites: TTTTGCGCGGCAGTTCACATTG at -144 (score 4); TGACGTGATCTGTTTCATGTAA at -83 (score 4.4)
  hemG (Sfri_0813): protoporphyrinogen IX oxidase, oxygen-independent, HemG (EC 1.3.-.-)
  SO3719 (Sfri_0814): hypothetical protein
Operon fahA-maiA
  Site: AAATGTGATTTGGTACTTACTA at -116 (score 4.1)
  fahA (Sfri_1331): Fumarylacetoacetate hydrolase family protein
  maiA (Sfri_1332): Maleylacetoacetate isomerase (EC 5.2.1.2)
Operon Sfri_4035-Sfri_4034-Sfri_4033
  Site: ATATGTGACATACGCATCATAA at -131 (score 3.8)
  Sfri_4035: Conserved hypothetical signal peptide protein
  Sfri_4034: FMN-binding domain-containing protein
  Sfri_4033: PepSY-associated TM helix domain-containing protein
Operon Sfri_2410
  Site: TTTTGTGATCGACTTCACGTCT at -116 (score 4.8)
  Sfri_2410: hypothetical protein
Operon swp_4060
  Site: ATATTTGACCATGTTCAAATAT at -251 (score 4.5)
  swp_4060 (Sfri_3189): phospholipase A1 precursor (EC 3.1.1.32, EC 3.1.1.4); outer membrane phospholipase A
Operon Sfri_1504
  Sites: TTACATGATATAGCGCACATCT at -250 (score 4); TAATTTGAGATTGTTTATAAAT at -144 (score 3.9)
  Sfri_1504: cytochrome c3
Operon psrA-psrB-psrC
  Site: AACCGTGACATCAATCAAATCA at -181 (score 3.8)
  psrA (Sfri_1999): polysulfide reductase, subunit A
  psrB (Sfri_2000): polysulfide reductase, subunit B
  psrC (Sfri_2001): polysulfide reductase, subunit C
Operon etfB-etfA
  Site: TAGTTTGATTGCCACCACAATA at -153 (score 4.2)
  etfB (Sfri_2748): electron transfer flavoprotein, beta subunit
  etfA (Sfri_2747): electron transfer flavoprotein, alpha subunit
Operon SO3541
  Site: AAGTGTGATGGATATCACTTGT at -306 (score 4.2)
  SO3541 (Sfri_2897): sodium:alanine symporter family protein
Operon Sama_2599
  Site: TTTGTTGATGTTGATCAAATTC at -77 (score 4)
  Sama_2599 (Sfri_3610): putative lipoprotein
Operon omp35
  Site: TTATTTGATCTAGGCCACACTA at -145 (score 4.5)
  omp35 (Sfri_0503): outer membrane porin
Operon SO0939-Sfri_3634
  Sites: ATTTGTGAGCGATATCACGTCA at -325 (score 4.5); TTATCTGCTTTGAATCACATTT at -147 (score 4.4)
  SO0939 (Sfri_3633): split-soret diheme cytochrome c
  Sfri_3634: hypothetical protein
Operon crp
  Site: AAATACGATCTCTATCAAAGTT at -97 (score 4)
  crp (Sfri_3292): Cyclic AMP receptor protein Crp
Operon SO4520
  Site: AAACATGATCTGCTTAACAAAT at -182 (score 4.4)
  SO4520 (Sfri_0076): Oxygen-independent coproporphyrinogen III oxidase, putative
Operon Sfri_0616-nrfB-nrfC-nrfD-2
  Site: TTAATTGATTACGATCAATTTA at -115 (score 3.7)
  Sfri_0616: hypothetical protein
  nrfB (Sfri_0615): Cytochrome c-type protein NrfB precursor
  nrfC (Sfri_0614): 4Fe-4S ferredoxin iron-sulfur binding domain-containing protein
  nrfD-2 (Sfri_0613): nitrite reductase, quinol dehydrogenase component, NrfD
Operon Spea_3089
  Site: TTTTGTGAATTAAAGCAAATAA at -141 (score 4.5)
  Spea_3089 (Sfri_0964): hypothetical protein
Operon ydhD
  Site: TTTTGTGATGTGAATCATTGTT at -155 (score 4.5)
  ydhD (Sfri_1748): Probable monothiol glutaredoxin ydhD
Operon cyaC
  Site: TCTATTGATCTAAATCACAAAT at -158 (score 4.4)
  cyaC (Sfri_2947): Adenylate cyclase (EC 4.6.1.1)
Operon mtrC-mtrA-mtrB
  Site: TAGGCTGATCATCATCACACAA at -164 (score 3.8)
  mtrC (Sfri_2637): surface localized decaheme cytochrome c lipoprotein, MtrC
  mtrA (Sfri_2638): periplasmic decaheme cytochrome c, MtrA
  mtrB (Sfri_2639): outer membrane protein, MtrB
Operon SO4503
  Site: AGATTTGCGCCAGATCACGCTT at -139 (score 3.7)
  SO4503 (Sfri_0051): formate dehydrogenase chain D (EC 1.2.1.2)
Operon lldP-dldD
  Sites: TCTAGTGAGCCCCTTCACATTA at -298 (score 4.3); AAACGTGACCTCAAACACGCAC at -197 (score 3.7)
  lldP (Sfri_2793): L-lactate permease
  dldD (Sfri_2794): D-lactate dehydrogenase, Fe-S protein, FAD/FMN-containing
Operon SO4134
  Sites: TAACGTGATTTACATCAAGTTA at -219 (score 4.7); CATTGTTATTGGAATAACATCT at -81 (score 3.8)
  SO4134 (Sfri_3404): Protein of unknown function DUF465
Operon SO4142-SO4143-SO4144
  Site: GGATATGATCTACTTCAAATTA at -112 (score 4)
  SO4142 (Sfri_3554): cytochrome c family protein
  SO4143 (Sfri_3555): hypothetical protein
  SO4144 (Sfri_3556): octaheme tetrathionate reductase
Operon sdhC-SO1927.1-sdhA-sdhB-sucA-sucB-sucC-sucD
  Sites: ACGTGTGATGTAACTTACGTTA at -74 (score 4.1); AAGTTTGAAAGGAATAACAATG at -19 (score 3.7)
  sdhC (Sfri_2347): Succinate dehydrogenase cytochrome b-556 subunit
  SO1927.1 (Sfri_2346): Succinate dehydrogenase hydrophobic membrane anchor protein
  sdhA (Sfri_2345): succinate dehydrogenase flavoprotein subunit (EC 1.3.99.1)
  sdhB (Sfri_2344): succinate dehydrogenase iron-sulfur protein (EC 1.3.99.1)
  sucA (Sfri_2343): 2-oxoglutarate dehydrogenase E1 component (EC 1.2.4.2)
  sucB (Sfri_2342): dihydrolipoamide succinyltransferase component (E2) of 2-oxoglutarate dehydrogenase complex (EC 2.3.1.61)
  sucC (Sfri_2341): succinyl-CoA ligase [ADP-forming] beta chain (EC 6.2.1.5)
  sucD (Sfri_2340): succinyl-CoA ligase [ADP-forming] alpha chain (EC 6.2.1.5)
Operon nqrA-2-nqrB-2-nqrC-2-nqrD-1-nqrE-2-nqrF-2
  Site: CAGCGTGATTATGATCGCATTT at -127 (score 4.3)
  nqrA-2 (Sfri_0949): Na(+)-translocating NADH-quinone reductase subunit A (EC 1.6.5.-)
  nqrB-2 (Sfri_0950): Na(+)-translocating NADH-quinone reductase subunit B (EC 1.6.5.-)
  nqrC-2 (Sfri_0951): Na(+)-translocating NADH-quinone reductase subunit C (EC 1.6.5.-)
  nqrD-1 (Sfri_0952): Na(+)-translocating NADH-quinone reductase subunit D (EC 1.6.5.-)
  nqrE-2 (Sfri_0953): Na(+)-translocating NADH-quinone reductase subunit E (EC 1.6.5.-)
  nqrF-2 (Sfri_0954): Na(+)-translocating NADH-quinone reductase subunit F (EC 1.6.5.-)
Operon cymA
  Site: AGTCGAGATCTAGCTCGCATTT at -146 (score 4.3)
  cymA (Sfri_0272): membrane anchored tetraheme cytochrome c, CymA
Operon mdh
  Site: AATTTAGATCTATGTCACAAAC at -45 (score 4.2)
  mdh (Sfri_3173): malate dehydrogenase (EC 1.1.1.37)
Operon SO3421
  Site: AATAGTGATCTGCATCACACTT at -383 (score 5.2)
  SO3421 (Sfri_2911): b-type cytochrome, putative
Operon fadE2
  Site: TCTTGTGAATGAGATCAATAAT at -67 (score 3.8)
  fadE2 (Sfri_1869): Acyl-CoA dehydrogenase, short-chain specific (EC 1.3.99.2)
Operon SO3090-SO3091-Sfri_2680-SO3093-SO3094-SO3095
  Site: AAGTGTGATCTGATTCTAACTT at -167 (score 4.6)
  SO3090 (Sfri_2678): MoxR-like ATPase in aerotolerance operon
  SO3091 (Sfri_2679): Conserved hypothetical protein
  Sfri_2680: hypothetical protein
  SO3093 (Sfri_2681): von Willebrand factor type A domain protein
  SO3094 (Sfri_2682): TPR domain protein in aerotolerance operon
  SO3095 (Sfri_2683): hypothetical protein
Operon lpdA
  Site: TATTGTGATCGGTTTCAAACAA at -168 (score 5.1)
  lpdA (Sfri_3775): Dihydrolipoamide dehydrogenase (EC 1.8.1.4)
Operon phk
  Sites: ACAAGTGATATCCATCACACTT at -233 (score 4.5); AAATTAGATAAAGGCCACATTA at -95 (score 3.8)
  phk (Sfri_2898): Xylulose-5-phosphate phosphoketolase (EC 4.1.2.9)
Operon SO2757
  Site: TTAAATAATAAGTTTCAAATAT at -191 (score 3.5)
  SO2757 (Sfri_1454): Histidine permease YuiF
Operon etfD
  Site: ATTTGTGACTCGACTCACGCTA at -159 (score 4.7)
  etfD (Sfri_0081): Electron transfer flavoprotein-ubiquinone oxidoreductase (EC 1.5.5.1)
